Compound: Omethoate
KEGG compound C18662

[Properties]
Formula: C5H12NO4PS
Exact mass: 213.0225
Mol weight: 213.19

[Classification]
Pesticides > Pesticides > Insecticides > Organophosphorus insecticides

[Cross-references]
CAS: 1113-02-6
PubChem: 124489336
ChEBI: 38730
